MNXR108708: 3-hydroxy-L-kynurenine:2-oxoglutarate aminotransferase

Reaction: 2-oxoglutarate + 3-hydroxy-L-kynurenine = 4-(2-amino-3-hydroxyphenyl)-2,4-dioxobutanoate + L-glutamate
Mass and charge balanced.
Compounds:
- 2-oxoglutarate (MNXM1368744; chebi:16810), C5H4O5, charge -2, SMILES O=C([O-])CCC(=O)C(=O)[O-]
- 3-hydroxy-L-kynurenine (MNXM728564; chebi:58125), C10H12N2O4, charge 0, SMILES NC1=C(O)C=CC=C1C(=O)C[C@H]([NH3+])C(=O)[O-]
- 4-(2-amino-3-hydroxyphenyl)-2,4-dioxobutanoate (MNXM4997; chebi:157756), C10H8NO5, charge -1, SMILES NC1=C(C(=O)CC(=O)C(=O)[O-])C=CC=C1O
- L-glutamate (MNXM741173; chebi:29985), C5H8NO4, charge -1, SMILES [NH3+][C@@H](CCC(=O)[O-])C(=O)[O-]
EC numbers: 2.6.1.7 (kynurenine--oxoglutarate transaminase)

The same reaction in each source database:
- KEGG R04171 (3-hydroxy-L-kynurenine:2-oxoglutarate aminotransferase): 3-Hydroxy-L-kynurenine + 2-Oxoglutarate <=> 4-(2-Amino-3-hydroxyphenyl)-2,4-dioxobutanoate + L-Glutamate
- MetaCyc RXN-10721: 3-hydroxy-L-kynurenine + 2-oxoglutarate <=> 4-(2-amino-3-hydroxyphenyl)-2,4-dioxobutanoate + L-glutamate
- Rhea 65888: 3-hydroxy-L-kynurenine + 2-oxoglutarate = 4-(2-amino-3-hydroxyphenyl)-2,4-dioxobutanoate + L-glutamate
- SABIO-RK 12045: 2-Oxoglutarate + 3-Hydroxykynurenine = L-Glutamate + 4-(2-Amino-3-hydroxyphenyl)-2,4-dioxobutanoate
- ModelSEED rxn02912 (3-Hydroxy-L-kynurenine:2-oxoglutarate aminotransferase; R04171): 2-Oxoglutarate + 3-Hydroxy-L-kynurenine = L-Glutamate + 4-(2-Amino-3-hydroxyphenyl)-2,4-dioxobutanoate
- ModelSEED rxn21079 (3-hydroxy-L-kynurenine-oxoglutarate transaminase; RXN-10721.c): 2-Oxoglutarate + 3-Hydroxykynurenine = L-Glutamate + 4-(2-Amino-3-hydroxyphenyl)-2,4-dioxobutanoate
- VMH 3HKYNAKGAT: 2-Oxoglutarate + 3-hydroxy-L-kynurenine => L-glutamate + 4-(2-Amino-3-hydroxyphenyl)-2,4-dioxobutanoate
